Data on one enzyme class from the literature (BRENDA)

Natural substrates and products:
- intestinal bioconversion of the anthelmintic drug albendazole into albendazole sulfoxide by two enzymatic systems, cytochrome P4503A and flavin-containing monooxygenases, overview; Rattus norvegicus [Molina 2007]
- 2 albendazole + 2 NADPH + 2 H+ + 2 O2 -> (+)-albendazole s-oxide + (-)-albendazole s-oxide + 2 NADP+ + 2 H2O; Dicrocoelium dendriticum [Cvilink 2009]
- albendazole + NADPH + H+ + O2 -> albendazole S-oxide + NADP+ + H2O; Rattus norvegicus [Molina 2007]
- albendazole + NADPH + O2 -> albendazole S-oxide + NADP+ + H2O; Rattus norvegicus, Sus scrofa [Fargetton 1986, Moroni 1995]

Substrates and products:
- 2 albendazole + 2 NADPH + 2 H+ + 2 O2 -> (+)-albendazole s-oxide + (-)-albendazole s-oxide + 2 NADP+ + 2 H2O (in vitro, 0.1 M sodium phosphate buffer, pH 7.4, 37°C, ex vivo, cultivation (48 h) of animals in phosphate buffered saline, pH 7.4, 38°C); Dicrocoelium dendriticum [Cvilink 2009]
- albendazole + NADPH + O2 -> (+)-albendazole S-oxide + NADP+ (product: 100% enantioselective towards the (+)-albendazole S-oxide); Bos taurus, Ovis aries [Virkel 2004]
- albendazole S-oxide + NADP+ + H2O <=> albendazole + NADPH + H+ + O2; Dicrocoelium dendriticum [Cvilink 2009]

Cofactors:
- no metabolites are formed with NADH; Dicrocoelium dendriticum [Cvilink 2009]
- FAD; Rattus norvegicus [Molina 2007]
- FAD (flavoprotein, flavin-containing monooxygenase); Rattus norvegicus, Sus scrofa [Fargetton 1986]
- flavin; Bos taurus, Ovis aries [Virkel 2004]
- NADPH; Rattus norvegicus, Sus scrofa, Bos taurus, Ovis aries, Dicrocoelium dendriticum [Fargetton 1986, Virkel 2004, Molina 2007, Cvilink 2009]

Inhibitors (-):
- Methimazole (competitive inhibitor, thermal treatment of the microsomes inhibited the methimazole oxidation); Rattus norvegicus [Moroni 1995]
- thiobenzamide; Rattus norvegicus [Fargetton 1986]
- tranylcypromine (competitive inhibitor); Rattus norvegicus [Fargetton 1986]

KM:
- 0.0015 mM for albendazole S-oxide (mitochondrial fraction in vitro, pH 7.4, 37°C); Dicrocoelium dendriticum [Cvilink 2009]
- 0.0047 mM for albendazole (microsomal fraction in vitro, pH 7.4, 37°C); Dicrocoelium dendriticum [Cvilink 2009]
- 0.0109 mM for albendazole (mitochondrial fraction in vitro, pH 7.4, 37°C); Dicrocoelium dendriticum [Cvilink 2009]
- 0.0198 mM for albendazole; Rattus norvegicus [Molina 2007]
- 0.0536 mM for albendazole; Rattus norvegicus [Fargetton 1986]
- for albendazole S-oxide (no formation of albendazole sulfone in the microsomal fraction in vitro, pH 7.4, 37°C); Dicrocoelium dendriticum [Cvilink 2009]

Specific activity:
- in situ activity in the intestine; Rattus norvegicus [Molina 2007]
- 0.0000237 µmol/min/mg (microsomal fraction in vitro, pH 7.4, 37°C); Dicrocoelium dendriticum [Cvilink 2009]
- 0.000052 µmol/min/mg (mitochondrial fraction in vitro, pH 7.4, 37°C); Dicrocoelium dendriticum [Cvilink 2009]
- 0.00059 µmol/min/mg; Rattus norvegicus [Fargetton 1986]
- 0.013 µmol/min/mg; Rattus norvegicus [Moroni 1995]

Localisation:
- no reaction in cytosol fraction; Dicrocoelium dendriticum [Cvilink 2009]
- endoplasmic reticulum; Rattus norvegicus, Sus scrofa [Fargetton 1986, Moroni 1995]
- microsome; Bos taurus, Ovis aries, Rattus norvegicus, Dicrocoelium dendriticum [Virkel 2004, Molina 2007, Cvilink 2009]
- mitochondrion; Dicrocoelium dendriticum [Cvilink 2009]

Source tissue:
- in situ enzyme assays, histochemic analysis, overview; Rattus norvegicus [Molina 2007]
- ileum; Rattus norvegicus [Molina 2007]
- intestine; Rattus norvegicus [Molina 2007]
- jejunum; Rattus norvegicus [Molina 2007]
- liver; Rattus norvegicus, Sus scrofa, Bos taurus, Ovis aries [Fargetton 1986, Moroni 1995, Virkel 2004]

Molecular weight:
- 59000 Da (SDS-PAGE); Rattus norvegicus [Moroni 1995]

pH optimum:
- 7.4 (assay conditions); Rattus norvegicus [Fargetton 1986, Moroni 1995]

Thermal stability:
- 2 min. 50°C in assay buffer in the absence of NADPH inactivates the enzyme; Rattus norvegicus [Moroni 1995]

Purification:
- Dicrocoelium dendriticum adults are washed and homogenized in 0.1 M sodium phosphate buffer, pH 7.4, with Potter-Elvehjem homogenizer and sonicator, ultracentrifugation separates mitochondrial fraction (resuspended in 0.1 M sodium phosphate buffer, pH 7.4) from microsome fraction (resuspended in the same buffer containing 20% glycerol), and cytosol fraction; Dicrocoelium dendriticum [Cvilink 2009]

Application:
- medicine (albendazole as an anthelmintic drug is an important tool for the control of lancet fluke infections in small ruminants); Dicrocoelium dendriticum [Cvilink 2009]

Enzyme: EC 1.14.13.32: albendazole monooxygenase.
Synonyms: abendazol sulfoxidase, albendazole oxidase, albendazole sulfoxidase, lancet fluke NADPH-dependent sulphoxidizing enzyme
Protein:
- Rattus norvegicus, Sus scrofa, Bos taurus, Ovis aries [Fargetton 1986, Moroni 1995, Virkel 2004]
- lancet fluke, isolated from naturally infected mouflon ewes (Ovis musimon); Dicrocoelium dendriticum [Cvilink 2009]
- male Wistar rats; Rattus norvegicus [Molina 2007]
Names used:
- albendazol sulfoxidase; Rattus norvegicus [Molina 2007]
- lancet fluke NADPH-dependent sulphoxidizing enzyme; Dicrocoelium dendriticum [Cvilink 2009]

References:
[Fargetton 1986] Fargetton, X.; Galtier, P.; Delatour, P. Sulfoxidation of albendazole by a cytochrome P450-independent monooxygenase from rat liver microsomes (1986), Vet. Res. Commun., 10, 317-324.
[Moroni 1995] Moroni, P.; Buronfosse, T.; Longin-Sauvageon, C.; Delatour, P.; Benoit, E. Chiral sulfoxidation of albendazole by the flavin adenine dinucleotide-containing and cytochrome P450-dependent monooxygenases from rat liver microsomes (1995), Drug Metab. Dispos., 23, 160-165.
[Virkel 2004] Virkel, G.; Lifschitz, A.; Sallovitz, J.; Pis, A.; Lanusse, C. Comparative hepatic and extrahepatic enantioselective sulfoxidation of albendazole and fenbendazole in sheep and cattle (2004), Drug Metab. Dispos., 32, 536-544.
[Molina 2007] Molina, A.J.; Merino, G.; Prieto, J.G.; Real, R.; Mendoza, G.; Alvarez, A.I. Absorption and metabolism of albendazole after intestinal ischemia/reperfusion (2007), Eur. J. Pharm. Sci., 31, 16-24.
[Cvilink 2009] Cvilink, V.; Szotakova, B.; Krizova, V.; Lamka, J.; Skalova, L. Phase I biotransformation of albendazole in lancet fluke (Dicrocoelium dendriticum) (2009), Res. Vet. Sci., 86, 49-55.